Organism: Homo sapiens
Source: PhosphoSitePlus regulatory sites

Modified sites with a known effect (9):
- Y1151 phosphorylation: KRSKGGKySVKDKED | domain Bravo_FIGEY | function: protein conformation; phosphorylation | note: mutation of this site promotes phosphorylation of N-CAML1  Y1176, Y1211, Y1229 and T1172 | PMID 19720049
- S1152 phosphorylation: RSKGGKYsVKDKEDT | domain Bravo_FIGEY | function: molecular association, regulation | process: cytoskeletal reorganization; cell adhesion, inhibited | protein binding: ANK3 (induced) | note: L1 sensitivity to ethanol; implicated in neurite outgrowth | PMID 17151951; 29109170; 8663493
- T1172 phosphorylation: ARPMKDEtFGEYRSL | domain Bravo_FIGEY | function: protein degradation; protein conformation | process: cell motility, altered | PMID 20335502
- Y1176 phosphorylation: KDETFGEyRSLESDN | domain Bravo_FIGEY | function: molecular association, regulation; intracellular localization; phosphorylation | process: cell adhesion, inhibited | protein binding: ANK3 (induced); AP2M1 (effect not reported); AP2M1 (disrupted) | note: L1 sensitivity to ethanol | PMID 12082080; 19720049; 29109170; 9570805; 9651214
- S1181 phosphorylation: GEYRSLEsDNEEKAF | domain Bravo_FIGEY | function: molecular association, regulation; intracellular localization; phosphorylation | process: cell motility, altered; cytoskeletal reorganization; cell adhesion, inhibited | protein binding: ANK3 (induced) | note: L1 sensitivity to ethanol; axonal growth | PMID 17151951; 17253643; 19720049; 29109170
- S1204 phosphorylation: GDIKPLGsDDSLADY | domain Bravo_FIGEY | process: cytoskeletal reorganization | PMID 17151951
- Y1229 phosphorylation: DGSFIGQySGKKEKE | domain Bravo_FIGEY | function: activity, induced; molecular association, regulation; protein conformation; phosphorylation | process: cytoskeletal reorganization; signaling pathway regulation | protein binding: ANK3 (disrupted) | PMID 19720049; 31640849
- T1247 phosphorylation: GNDSSGAtSPINPAV | function: molecular association, regulation | note: mutation of T1247 and S1248, alone or together had little effect on C20 binding | PMID 21080252
- S1248 phosphorylation: NDSSGATsPINPAVA | function: molecular association, regulation | process: cytoskeletal reorganization; cell adhesion, inhibited | protein binding: ANK3 (induced) | note: L1 sensitivity to ethanol; S1248 phosphorylation is necessary for ethanol inhibition of adhesion. | PMID 17151951; 21080252; 23431142; 29109170

Protein: L1CAM (L1 cell adhesion molecule)
Protein type: Cell adhesion; Membrane protein, integral
UniProt: P32004
